Curated chemical-gene interactions, Comparative Toxicogenomics Database
Organism: Rattus norvegicus

The compound results in decreased expression of mRNA:
- Ascl1, Gli1, Gli2, Hes5, Id3 (PMID 21703336)

Interactions in context:
- the compound inhibits the reaction [hyperoside inhibits the reaction [Hydrogen Peroxide results in decreased activity of CAT protein]] (PMID 31326407)
- the compound inhibits the reaction [Resveratrol results in increased expression of GLI1 protein] (PMID 24464877)
- the compound inhibits the reaction [SHH protein inhibits the reaction [Lipopolysaccharides results in decreased expression of and results in decreased localization of GLI1 protein]] (PMID 21110116)
- the compound inhibits the reaction [Sodium Fluoride results in increased expression of GLI1 mRNA] (PMID 24388991)
- the compound inhibits the reaction [Sodium Fluoride results in increased expression of GLI1 protein] (PMID 24388991)
- the compound inhibits the reaction [Resveratrol results in increased expression of MAP2 protein] (PMID 24464877)
- the compound inhibits the reaction [SHH protein inhibits the reaction [Lipopolysaccharides results in decreased expression of PTCH1 mRNA]] (PMID 21110116)
- the compound inhibits the reaction [SHH protein results in increased expression of PTCH1 mRNA] (PMID 21110116)
- the compound inhibits the reaction [SHH protein results in increased expression of PTCH1 protein] (PMID 21110116)
- the compound inhibits the reaction [Sodium Fluoride results in increased expression of SHH mRNA] (PMID 24388991)
- the compound inhibits the reaction [Sodium Fluoride results in increased expression of SHH protein] (PMID 24388991)
- the compound inhibits the reaction [Resveratrol results in increased expression of SMO protein] (PMID 24464877)
- the compound inhibits the reaction [Sodium Fluoride results in increased expression of SMO mRNA] (PMID 24388991)
- the compound inhibits the reaction [Sodium Fluoride results in increased expression of SMO protein] (PMID 24388991)

Effects on cell and tissue processes:
- the compound inhibits the reaction [Resveratrol results in increased cell differentiation], in Mesenchymal Stem Cells (PMID 24464877)
- the compound inhibits the reaction [hyperoside inhibits the reaction [Hydrogen Peroxide results in increased lipid oxidation]], in Granulosa Cells, Cells, Cultured (PMID 31326407)
- the compound inhibits the reaction [hyperoside inhibits the reaction [[Hydrogen Peroxide results in increased lipid oxidation] which results in increased abundance of Malondialdehyde]], in Granulosa Cells, Cells, Cultured (PMID 31326407)
- the compound inhibits the reaction [hyperoside inhibits the reaction [Hydrogen Peroxide results in increased negative regulation of cell population proliferation]], in Granulosa Cells, Cells, Cultured (PMID 31326407)
- the compound inhibits the reaction [hyperoside inhibits the reaction [Hydrogen Peroxide results in increased negative regulation of glutathione peroxidase activity]], in Granulosa Cells, Cells, Cultured (PMID 31326407)
- the compound inhibits the reaction [hyperoside inhibits the reaction [Hydrogen Peroxide results in increased negative regulation of superoxide dismutase activity]], in Granulosa Cells, Cells, Cultured (PMID 31326407)
- the compound inhibits the reaction [hyperoside inhibits the reaction [Hydrogen Peroxide results in increased positive regulation of apoptotic process]], in Granulosa Cells, Cells, Cultured (PMID 31326407)

Compound: cyclopamine (MeSH C000541)
